Azathioprine
Rattus norvegicus, Comparative Toxicogenomics Database, MeSH D001379

Azathioprine results in increased expression of mRNA:
- Aldh1a1, Ca2, Cd36, Spink1, Sult2a6 (PMID 28138970)
- Abcb4, Abcc2, Abcc3, Abcc4 (PMID 27765674)
- Tmprss2 (PMID 32808185)

Azathioprine results in decreased expression of mRNA:
- Abcb11, Abcg2, Abcg5, Slc10a1, Slco1a1 (PMID 27765674)

Azathioprine affects the mutagenesis of:
- Piga (PMID 22923490)

Interactions in context:
- [Carbon Tetrachloride co-treated with Azathioprine] results in decreased expression of ALB protein (PMID 8614026)
- [Carbon Tetrachloride co-treated with Azathioprine] results in increased expression of HP protein (PMID 8614026)
- [Carbon Tetrachloride co-treated with Azathioprine] results in decreased expression of ORM1 protein (PMID 8614026)
- [Carbon Tetrachloride co-treated with Azathioprine] results in increased expression of SERPINA1 protein (PMID 8614026)

Effects on cell and tissue processes:
- 6-hydroxy-2,5,7,8-tetramethylchroman-2-carboxylic acid inhibits the reaction [Azathioprine results in increased cell death], in Hepatocytes, Cells, Cultured (PMID 11738103)
- Acetylcysteine inhibits the reaction [Azathioprine results in increased cell death], in Hepatocytes, Cells, Cultured (PMID 11738103)
- Allopurinol inhibits the reaction [Azathioprine results in increased cell death], in Hepatocytes, Cells, Cultured (PMID 11738103)
- Azathioprine results in increased cell death, in Hepatocytes, Cells, Cultured (PMID 11738103)
- Buthionine Sulfoximine promotes the reaction [Azathioprine results in increased cell death], in Hepatocytes, Cells, Cultured (PMID 11738103)
- Cyclosporine inhibits the reaction [Azathioprine results in increased cell death], in Hepatocytes, Cells, Cultured (PMID 11738103)
- Excitatory Amino Acid Agents inhibits the reaction [Azathioprine results in increased cell death], in Hepatocytes, Cells, Cultured (PMID 11738103)
- Glutathione inhibits the reaction [Azathioprine results in increased cell death], in Hepatocytes, Cells, Cultured (PMID 11738103)
- [Azathioprine co-treated with Methylprednisolone] results in decreased mitotic cell cycle, in Hepatocytes (PMID 3341550)
- Azathioprine results in increased regulation of cell size, in Hepatocytes, Cells, Cultured (PMID 11738103)
- Azathioprine results in increased response to oxidative stress, in Liver (PMID 15878355)
- Plant Extracts inhibits the reaction [Azathioprine results in increased response to oxidative stress], in Liver (PMID 15878355)
